SirReal2
Homo sapiens, Comparative Toxicogenomics Database, MeSH C000609012

SirReal2 results in increased expression of protein:
- FOXM1 (PMID 39425454)
